Reaction: 4-(L-alanin-3-yl)-2-hydroxy-cis,cis-muconate 6-semialdehyde + H(+) = L-dopa + O2
Mass and charge balanced.
Compounds:
- 4-(L-alanin-3-yl)-2-hydroxy-cis,cis-muconate 6-semialdehyde (MNXM1368750; chebi:57639), C9H10NO6, charge -1, SMILES [NH3+][C@@H](CC(=C/C=O)/C=C(/O)C(=O)[O-])C(=O)[O-]
- H(+) (MNXM1; mnx:PROTON), H, charge 1, SMILES [H+]
- L-dopa (MNXM279; chebi:57504), C9H11NO4, charge 0, SMILES [NH3+][C@@H](CC1=CC=C(O)C(O)=C1)C(=O)[O-]
- O2 (MNXM735438; chebi:15379), O2, charge 0, SMILES O=O

The same reaction in each source database:
- KEGG: 3,4-Dihydroxy-L-phenylalanine + Oxygen <=> 4-(L-Alanin-3-yl)-2-hydroxy-cis,cis-muconate 6-semialdehyde
- KEGG: 3,4-Dihydroxy-L-phenylalanine + Oxygen <=> 4,5-seco-Dopa
- MetaCyc: L-dopa + dioxygen => H+ + 4,5-seco-dopa
- Rhea: L-dopa + O2 = 4-(L-alanin-3-yl)-2-hydroxy-cis,cis-muconate 6-semialdehyde + H(+)

Names: 3,4-dihydroxy-L-phenylalanine:oxygen 4,5-oxidoreductase (recyclizing); 3,4-dihydroxy-L-phenylalanine:oxygen 4,5-oxidoreductase (decyclizing); stizolobate synthase
EC numbers: 1.13.11.-; 1.13.11.29 (stizolobate synthase)
Source identifiers: KEGG R02075, KEGG R08836, MetaCyc RXN-8460, Rhea 21220
MetaNetX MNXR195667
